A KEGG ortholog group

## Diseases
* Orthostatic hypotension (H02751)

## Functional classification
* KEGG Orthology (KO) > Brite Hierarchies > Protein families: signaling and cellular processes > Transporters
* Enzymes > 7. Translocases > 7.2  Catalysing the translocation of inorganic cations > 7.2.1  Linked to oxidoreductase reactions > 7.2.1.3  ascorbate ferrireductase (transmembrane)
* Transporters > Other transporters > Transmembrane electron carriers

This ortholog is transmembrane ascorbate-dependent reductase.
KEGG ortholog K08360
Symbol: CYB561
EC: 7.2.1.3

## Genes in model organisms
* Homo sapiens (human): CYB561
* Mus musculus (house mouse): Cyb561
* Drosophila melanogaster (fruit fly): CG1275
* Caenorhabditis elegans (nematode): F55H2.5
* Arabidopsis thaliana (thale cress): AT1G14730, AT1G26100, ACYB-2, CYB-1
* Rattus norvegicus (rat): Cyb561
* Danio rerio (zebrafish): cyb561
* Oryza sativa japonica (Japanese rice): OsJ_07691, 4336503, 4344421, 4345447, 4347995, 4349055, 9266417

## Cross-references
* TC: 5.B.2.1

## References
* Tsubaki M et al. Cytochrome b561 protein family: expanding roles and versatile transmembrane electron transfer abilities as predicted by a new classification system and protein sequence motif analyses. Biochim Biophys Acta 1753:174-90 (2005) doi:10.1016/j.bbapap.2005.08.015
* Nakanishi N et al. Inhibition of electron acceptance from ascorbate by the specific N-carbethoxylations of maize cytochrome b561: a common mechanism for the transmembrane electron transfer in cytochrome b561 protein family. J Biochem 146:857-66 (2009) doi:10.1093/jb/mvp146
* Srivastava M et al. Human cytochrome b561: a revised hypothesis for conformation in membranes which reconciles sequence and functional information. Biochem J 303 ( Pt 3):915-21 (1994) PMID:7980462
